EC 3.2.1.4: cellulase (BRENDA) (part 38 of 49)
Reaction: endohydrolysis of (1->4)-beta-D-glucosidic linkages in cellulose, lichenin and cereal beta-D-glucans

pH stability (continued):
- 4-10 (30°C, 24 h, stable); Niallia circulans [Kim 1995]
- 4-10 (purified recombinant His-tagged enzyme, over 50% activity remaining at pH 4.0-8.5, 40% at pH 9.0-10.0); Aspergillus glaucus [Li 2018a]
- 4-10 (stable); Bacillus cellulyticus K-12 [Lee 1999]
- 4-10.5 (stable); Bacillus cellulyticus K-12 [Lee 1999]
- 4-5 (most stable between pH 4.0 and 5.0); Irpex lacteus [Kanda 1976]
- 4-6 (the purified enzyme is stable at 39-60°C and pH 4.0-6.0 for 60 min); Amphobotrys ricini [Silva 2018]
- 4-6.5 (cellulase B, stable); Coniophora cerebella [Goksoyr 1980]
- 4-7 (3 h, 60% residual activity); Fusarium oxysporum [Olajuyigbe 2016]
- 4-7 (37°C, 1 h, CMCase I, stable); Robillarda sp. [Yoshigi 1988]
- 4-7 (stable); Robillarda sp., Ganoderma lucidum [Uziie 1987, Manavalan 2015]
- 4-7 (stable in the range); Mucor circinelloides [Saha 2004]
- 4-8 (25°C, 24 h, cellulase I, stable); Thermoascus aurantiacus [Tong 1980]
- 4-9; Aspergillus fumigatus [Moretti 2012]
- 4-9 (50°C, 20 h, stable); Bacillus amyloliquefaciens [Lee 2008]
- 4-9 (wild-type and deletion mutants retain more than 70% of its activity); Pyrococcus horikoshii [Yang 2012]
- 4.1-5.3 (enzyme is stable over a pH range of 4.1-5.3); Aspergillus oryzae [Javed 2008]
- 4.5 (90°C, 100 min, 50% loss of activity); Saccharolobus solfataricus [Klose 2012]
- 4.5 (90°C, 100 min, 50% residual activity); Saccharolobus solfataricus [Klose 2012]
- 4.5 (stable, endoglucanase A, B and C); Athelia rolfsii [Lachke 1988]
- 4.5-10 (stable within the pH-range); Bacillus subtilis [Ma 2020]
- 4.5-7 (4°C, 24 h, stable); Trichoderma viride [Okada 1976]
- 5 (48 h, complete loss of activity, crude cellulase preparation); Gracilibacillus sp. [Yu 2015]
- 5 (5°C, 24 h, about 30% loss of activity); Bacillus sp. (in: Bacteria) [Kim 2005]
- 5 (optimal stability); Clonostachys rosea, Trichoderma koningii, Fusarium solani-melongenae, Trichoderma reesei, Trichoderma citrinoviride [Sandgren 2005]
- 5 8 the purified native enzyme retains 100% of its activity at pH 7.0 and pH 8.0 for 24 h, but only 35% at pH 5.0 Salinivibrio sp. NTU-05 [Wang 2009b]
- 5-10 (40°C, stable for at least 24 h); Aspergillus niger [Akiba 1995]
- 5-11 (30°C, 1 h, stable); Niallia circulans [Hakamada 2002]
- 5-11 (good stability); Humicola insolens [Xu 2015b]
- 5-11 (purified recombinant His-tagged enzyme, 120 h, 83.0% activity remaining, 66% at pH 11.0 after 120 h); Pseudoalteromonas sp. DY3 [Basit 2018]
- 5-12 (3 h, about 70% residual activity); Thermothelomyces thermophilus [Phadtare 2017]
- 5-12 (30 min, more than 60% residual activity); Klebsiella pneumoniae [Ma 2015]
- 5-5.5 (stable); Trichoderma reesei [Balsan 2012]
- 5-7 (stable); uncultured bacterium [Zhao 2021]
- 5-7.5 (4°C, overnight, stable); Orpinomyces joyonii [Ye 2001]
- 5-8 (24 h, 4°C, more than 80% of original activity is retained); Lysobacter sp. [Ogura 2006]
- 5-8 (4°C, 24 h, stable); Aspergillus niger [Okada 1988, Okada 1985]
- 5-8 (stable); Clostridium cellulovorans [Arai 2006]
- 5-8 (stable at, endo-beta-1,4-glucanase EG45); Ampullaria crossean [Li 2005]
- 5-9 (1 h, 90% residual activity); Dictyoglomus turgidum [Fusco 2018]
- 5-9 (37°C, 30 min, stable); Ruminococcus albus [Ohara 2000]
- 5-9 (4°C, 4 h, retains more than 70% of maximum activity); Euphausia pacifica [Tsuji 2012]
- 5-9 (cellulase I and III are stable); Thermoascus aurantiacus [Shepherd 1988]
- 5-9 (enzyme retains more than 90% activity after storage for 24 h at broad pH ranging from pH 5.0 to 9.0); uncultured microorganism [Feng 2007]
- 5-9 (purified recombinant enzyme, Tm is about 75°C within this range); Bacillus licheniformis [de Araujo 2019]
- 5-9 (stable); Clostridium cellulovorans [Arai 2006]
- 5.5-10 (0°C, 12 h, stable); Dolabella auricularia [Anzai 1984]
- 5.5-6 (maximum stability); Streptomyces albaduncus [Harchand 1997]
- 5.5-7.5; Cryptococcus sp. S-2 [Thongekkaew 2008]
- 5.5-7.5 (cellulase A, stable); Coniophora cerebella [Goksoyr 1980]
- 5.5-8 (50°C, over 95% of the activity is retained); Bacillus subtilis [Au 1987]
- 6 (10 min,the recombinant enzyme is stable at pH 6.0 (citrate phosphate buffer)); Thermotoga petrophila [Ul Haq 2015]
- 6 (5°C, 24 h, about 15% loss of activity); Bacillus sp. (in: Bacteria) [Kim 2005]
- 6 9 cellulase 4.5, stable; Phaseolus vulgaris [Lew 1974]
- 6-10 (50°C, stable in the range); Bacillus sp. (in: Bacteria) [Mawadza 2000]
- 6-11 (12 h, stable); Bacillus subtilis [Kowsalya 2014]
- 6-11 (4°C, 24 h, stable); Bacillus sp. (in: Bacteria) [Fukumori 1985]
- 6-7.5 (4°C, stable for at least 1 month in 10 mM phosphate buffer); Populus x canadensis [Ohmiya 1995]
- 6-8 (50°C, stable in the range); Bacillus sp. (in: Bacteria) [Mawadza 2000]
- 6-8.6 (enzyme retains more than 85% activity even after a 24 h incubation); Bacillus pumilus [Lima 2005]
- 6-9; Bacillus sp. (in: Bacteria) [Saleem 2008]
- 6-9 (25°C, 24 h, cellulase III, stable); Thermoascus aurantiacus [Tong 1980]
- 6.5 (24 h, 4°C, most stable at); Lysobacter sp. [Ogura 2006]
- 6.5 8 cellulase 4.8, stable; Phaseolus vulgaris [Lew 1974]
- 7 (10 min, 50% of residual enzymatic activity is found at pH 4.0 to 7.0); Thermotoga petrophila [Ul Haq 2015]
- 7 (5°C, 24 h, about 5% loss of activity); Bacillus sp. (in: Bacteria) [Kim 2005]
- 7 (optimal stability); Trichocladium griseum [Sandgren 2005]
- 7-11 (good stability in the pH range from7.011.0); Haloarcula sp. [Li 2013a]
- 7-9 (48 h, high stability, crude cellulase preparation); Gracilibacillus sp. [Yu 2015]
- 8-9 (5°C, 24 h, stable); Bacillus sp. (in: Bacteria) [Kim 2005]
- 8-9.5 (optimally stable in this range); Pseudoalteromonas haloplanktis [Garsoux 2004]

Thermal stability:
- MgCl2 slightly enhances thermal stability; Acetivibrio thermocellus [Romaniec 1992]
- enzyme melting transition occurs at 72°C in presence of EDTA, Ca2+ does not affect the melting temperature; Acetivibrio thermocellus [Urresti 2018]
- free enzyme shows an activity of 75% of the initial activity after 30 min, and even an activity of 40% remained after 6 h, both measured at 70°C; Pseudomonas putida [Hilterhaus 2008]
- high thermostability (Topt: 79.8°C, half-life 48 h); Fervidobacterium nodosum Rt17-B1 [Zheng 2009]
- hyperthermostable; Pyrococcus horikoshii [Kim 2008a]
- low pH is the major factor that limits endoglucanase stability in glycerol or ethylene glycol at elevated temperatures; Thermotoga maritima, Trichoderma longibrachiatum [Chong 2014b]
- mechanism of improved thermostability of hybrid mutant enzymes compared to parent wild-type enzymes; Rasamsonia emersonii, Stegonsporium opalus [Zheng 2018]
- more stable to heat treatment at pH 8.0 than at pH 4.0; Aspergillus niger [Hurst 1977]
- slight activation of cellulase B after 10 min at 40°C; Pseudomonas fluorescens [Yamane 1970]
- the N-terminalbeta-sheet is critical for enzyme thermostability; Pyrococcus horikoshii [Yang 2012]
- 100 °C (10 min, 60% loss of activity); Trichoderma viride [Okada 1976]
- 100 °C (10 min, 70-80% loss of activity); Streptomyces sp. [Park 2001]
- 100 °C (10 min, cellulase II-A retains 27% of the original activity, cellulase II-B retains 41% of the original activity); Trichoderma viride [Okada 1975a]
- 100 °C (5 min, 5% residual activity); Thermotoga maritima [Chong 2014a]
- 100 °C (5 min, 75% residual activity); Trichoderma longibrachiatum [Chong 2014a]
- 100 °C (5 min, aqueous buffer, 5% residual activity); Thermotoga maritima [Chong 2014b]
- 100 °C (5 min, aqueous buffer, 75% residual activity); Trichoderma longibrachiatum [Chong 2014b]
- 100 °C (60 min, 35% residual activity); Melanocarpus albomyces [Miettinen-Oinonen 2004b]
- 100 °C (Tm-value for wild-type enzyme); Pyrococcus horikoshii [Kang 2007a]
- 100 °C (enzyme is rapidly inactivated by boiling); Lyrodus pedicellatus [Xu 2004]
- 100 °C (half-life 15 min); Thermothelomyces thermophilus [Phadtare 2017]
- 100 °C (half-life 40 min); Ampullaria crossean [Su 2017]
- 100 °C (half-life 43.3 h); Rhizopus arrhizus [Kupski 2014]
- 100 °C (half-life: 2 h); Aquifex aeolicus [Kim 2000]
- 100 °C (purified recombinant His-tagged enzyme, pH 6.0, half-life is 46 min); uncultured archaeon [Suleiman 2019]
- 101 °C (melting-temperature of the mutant enzymes P74C/C106S, P74C and C106S); Pyrococcus horikoshii [Kim 2013]
- 103 °C (wild type enzyme is thermally unfolded at 103.4°C); Pyrococcus horikoshii [Kim 2013]
- 110 °C (maximal activity at 95°C and retains 49% activity at 110°C); Saccharolobus solfataricus [Maurelli 2008]
- 112 °C (denaturing temperature); Pyrococcus furiosus [Bauer 1999]
- 115 °C (purified recombinant His-tagged enzyme, pH 6.0, half-life is 9.1 min); uncultured archaeon [Suleiman 2019]
- 20 °C (Tm of enzyme CfCel6C); Cellulomonas fimi [Saxena 2018]
- 20-30 °C (pH 8.0, 20 h, about 60%% loss of activity); Bacillus amyloliquefaciens [Lee 2008]
- 20-45 °C (stable); Bacillus subtilis [Deka 2013]
- 25 °C (pH 1-9); Aspergillus niger [Hurst 1977]
- 25-55 °C (purified recombinant enzyme, very stable at 25°C, loss of about 13.2% activity at 35°C after 2 h. The enzyme retains 10.4% activity at 45°C after 2 h, and is completely inactivated at 55°C after 30 min); Pseudoalteromonas sp. DY3 [Basit 2018]
- 27-30 °C (purified enzyme, 60 min, completely stable); Marinobacter sp. [Shanmughapriya 2009]
- 30 °C (10 min, wild-type stable up to 30°C); Alicyclobacillus acidocaldarius [Younesi 2016]
- 30-50 °C (150 h, 15% loss of activity); Trichoderma reesei [Balsan 2012]
- 30-50 °C (30 min, stable); Bacillus subtilis [Ma 2020]
- 30-60 °C (stable); Ganoderma lucidum [Manavalan 2015]
- 30-70 °C (30 min to 2 h, stable); Trichoderma viride [Liu 2006a]
- 35-50 °C; Thermothelomyces thermophilus [de Cassia Pereira 2015]
- 37 °C (3 h, stable); Fusarium verticillioides [Matsumoto 1974]
- 37 °C (purified enzyme, loss of 60% activity after 60 min); Marinobacter sp. [Shanmughapriya 2009]
- 39-60 °C (the purified enzyme is stable at 39-60°C and pH 4.0-6.0 for 60 min); Amphobotrys ricini [Silva 2018]
- 4 °C (24 h, stable); Fusarium verticillioides [Matsumoto 1974]
- 4-45 °C (the enzyme has an estimated low melting temperature of 45°C, about 50% activity remaining at 4°C, it is identified to be cold-adapted); uncultured bacterium [Khalili Ghadikolaei 2018]
- 4-60 °C (24 h, more than 86% of its enzymatic activity is retained); uncultured bacterium [Zhao 2021]
- 40 °C (1 0 min, stable); Ruminococcus albus [Ohara 2000]
- 40 °C (1 h, about 15% loss of activity); Lyrodus pedicellatus [Xu 2004]
- 40 °C (10 min, stable); Irpex lacteus, Orpinomyces joyonii [Kanda 1980, Ye 2001]
- 40 °C (10 min, stable up to); Bacillus sp. (in: Bacteria), Dolabella auricularia [Fukumori 1985, Anzai 1984]
- 40 °C (30 min, stable up to); Reticulitermes speratus [Watanabe 1997]
- 40 °C (pH 8.0, 20 h, about 40% loss of activity); Bacillus amyloliquefaciens [Lee 2008]
- 40 °C (purified enzyme, inactivation after 60 min); Marinobacter sp. [Shanmughapriya 2009]
- 40 °C (purified recombinant enzyme, completely stable to slightly activated after 48 h); Bacillus licheniformis [de Araujo 2019]
- 40 °C (stable below); Clostridium cellulovorans [Arai 2006]
- 40 °C (stable up to); Pyricularia oryzae, Lysobacter sp. [Sudo 1973, Ogura 2006]
- 40 °C (stable up to 11 days); unidentified microorganism [Voget 2006]
- 40-50 °C (stable); Cytophaga hutchinsonii [Louime 2007]
- 40-65 °C; Aspergillus fumigatus [Moretti 2012]
- 43.9 °C (melting temperature, mutant K94R/S365P); Clostridium cellulovorans [Kim 2016b]
- 45 °C (2 h, cellulase II-B is stable over the pH-range 4.5-6.0, cellulase II-A is unstable, except at pH 5.5-6.0); Trichoderma viride [Okada 1975a]
- 45 °C (half-life: 40 min); Pseudoalteromonas haloplanktis [Garsoux 2004]
- 45 °C (pH 4.5-5.5, stable); Trichoderma viride [Okada 1976]
- 45 °C (stable); Dickeya chrysanthemi [Garsoux 2004]
- 46 °C (Tm: 45.9°C); Clonostachys rosea [Sandgren 2005]
- 47 °C (enzyme is stable up to 47°C and exhibits half-life of 138.6 min); Aspergillus oryzae [Javed 2008]
- 47.3 °C (melting temperature, mutant K94R); Clostridium cellulovorans [Kim 2016b]
- 48.9 °C (melting temperature, wild-type); Clostridium cellulovorans [Kim 2016b]
- 49 °C (Tm: 49.2°C); Trichoderma citrinoviride [Sandgren 2005]
- 49.1 °C (melting temperature, mutant S365P); Clostridium cellulovorans [Kim 2016b]
- 50 °C; Bacillus sp. (in: Bacteria) [Robson 1989]
- 50 °C (1 h, 50% loss of activity); Lyrodus pedicellatus [Xu 2004]
- 50 °C (1 h, 70% residual activity); Escherichia coli [Lin 2016]
- 50 °C (1 h, 80% residual activity); Paenibacillus sp. M33 [Kanchanadumkerng 2017]
- 50 °C (1 h, more than 80% of the initial activity is retained); Ruminiclostridium josui [Fujino 1989]
- 50 °C (10 min, 90% of the original activity is retained); Bacillus sp. (in: Bacteria) [Fukumori 1985]
- 50 °C (10 min, about 10% loss of activity); Orpinomyces joyonii [Ye 2001]
- 50 °C (10 min, about 50% loss of activity); Irpex lacteus [Kanda 1980]
- 50 °C (15 h, wild-type enzyme and mutant enzymes Y206F, D58A and Y318A are stable, mutant enzyme D58N loses about 20% of its inital activity); Thermobifida fusca [Zhou 2004]
- 50 °C (24 h, more than 90% loss of activity, endo-beta-1,4-glucanase EG45); Ampullaria crossean [Li 2005]
- 50 °C (24 h, stable); Bacillus sp. (in: Bacteria), Trichoderma sp., Thermoascus aurantiacus [Mawadza 2000, Sul 2004, Kawamori 1987]
- 50 °C (30 min, CMCase I, stable below); Robillarda sp. [Yoshigi 1988]
- 50 °C (30 min, denatured at 50°C and above); Fibrobacter succinogenes [Forano 1994]
- 50 °C (30 min, less than 10% loss of activity); uncultured microorganism [Feng 2007]
- 50 °C (48 h, 88% and 98% residual activity on filter paper and carboxymethyl cellulose, respectively); Thermothelomyces thermophilus [Margaritis 1981]
- 50 °C (5 min, stable); Catharanthus roseus [Sanwal 1999]
- 50 °C (60 min, about 20% loss of activity); Bacillus sp. (in: Bacteria) [Kim 2005]
- 50 °C (8% loss of activity after 3 days); Streptomyces albaduncus [Harchand 1997]
- 50 °C (CMCase, 1 day, no loss of activity, 46% activity remaning after 26 days, inactivation after 40 days); Bacillus sp. (in: Bacteria) [Rastogi 2010]

References:
[Shepherd 1988] Shepherd, M.G.; Cole, A.L.; Tong, C.C. Cellulases from Thermoascus aurantiacus (1988), Methods Enzymol., 160, 300-307.
[Forano 1994] Forano, E.; Broussolle, V.; Gaudet, G.; Bryant, J.A. Molecular cloning, expression, and characterization of a new endoglucanase gene from Fibrobacter succinogenes S85 (1994), Curr. Microbiol., 28, 7-14.
[Robson 1989] Robson, L.M.; Chambliss, G.H. Cellulases of bacterial origin (1989), Enzyme Microb. Technol., 11, 626-644.
[Fujino 1989] Fujino, T.; Sukhumavasi, J.; Sasaki, T.; Ohmiya, K.; Shimizu, S. Purification and properties of an endo-1,4-beta-glucanase from Clostridium josui (1989), J. Bacteriol., 171, 4076-4079.
[Lachke 1988] Lachke, A.H.; Deshpande, M.V. Sclerotium rolfsii: status in cellulase research (1988), FEMS Microbiol. Rev., 54, 177-194.
[Okada 1988] Okada, G. Cellulase of Aspergillus niger (1988), Methods Enzymol., 160, 259-264.
[Yoshigi 1988] Yoshigi, N.; Taniguchi, H.; Sasaki, T. Purification and properties of a new endo-cellulase from Robillarda sp. Y-20 (1988), Agric. Biol. Chem., 52, 1389-1396.
[Au 1987] Au, K.S.; Chan, K.Y. Purification and properties of the endo-1,4-beta-glucanase from Bacillus subtilis (1987), J. Gen. Microbiol., 133, 2155-2162.
[Uziie 1987] Uziie, M.; Sasaki, T. Purification and properties of cellulase enzymes from Robillarda sp. Y-20 (1987), Enzyme Microb. Technol., 9, 459-465.
[Okada 1985] Okada, G. Purification and properties of a cellulase from Aspergillus niger (1985), Agric. Biol. Chem., 49, 1257-1265.
[Fukumori 1985] Fukumori, F.; Kudo, T.; Horikoshi, K. Purification and properties of a cellulase from alkalophilic Bacillus sp. No. 1139 (1985), J. Gen. Microbiol., 131, 3339-3345.
[Anzai 1984] Anzai, H.; Nisizawa, K.; Matsuda, K. Purification and characterization of a cellulase from Dolabella auricularia (1984), J. Biochem., 96, 1381-1390.
[Goksoyr 1980] Goksoyr, J.; Eriksen, J. Cellulases (1980), Econ. Microbiol., 5, 283-330.
[Kanda 1980] Kanda, T.; Wakabayashi, K.; Nisizawa, K. Purification and properties of a lower-molecular-weight endo-cellulase from Irpex lacteus (Polyporus tulipiferae) (1980), J. Biochem., 87, 1625-1634.
[Hurst 1977] Hurst, P.L.; Nielsen, J.; Sullivan, P.A.; Shepherd, M.G. Purification and properties of a cellulase from Aspergillus niger (1977), Biochem. J., 165, 33-41.
[Okada 1975a] Okada, G. Enzymatic studies on a cellulase system of Trichoderma viride. II. Purification and properties of two cellulases (1975), J. Biochem., 77, 33-42.
[Okada 1976] Okada, G. Enzymatic studies on a cellulase system of Trichoderma viride. IV. Purification and properties of a less-random type cellulase (1976), J. Biochem., 80, 913-922.
[Kanda 1976] Kanda, T.; Wakabayashi, K.; Nisizawa, K. Purification and properties of an endo-cellulase of avicelase type from Irpex lacteus (Polyporus tulipiferae) (1976), J. Biochem., 79, 977-988.
[Matsumoto 1974] Matsumoto, K.; Endo, Y.; Tamiya, N.; Kano, M.; Miyauchi, K.; Abe, J. Studies on cellulase produced by the phytopathogens. Purification and enzymatic properties of cellulase of Fusarium moniliforme (1974), J. Biochem., 76, 563-572.
[Lew 1974] Lew, F.T.; Lewis, L.N. Purification and properties of cellulase from Phaseolus vulgaris (1974), Phytochemistry, 13, 1359-1366.
[Sudo 1973] Sudo, T.; Nagayama, H.; Tamari, K. Occurrence and some properties of cellulase in the filtrate of conidiospores and mycelia of Pyricularia oryzae cavara (1973), Agric. Biol. Chem., 37, 1651-1659.
[Yamane 1970] Yamane, K.; Suzuki, H.; Nisizawa, K. Purification and properties of extracellular and cell-bound cellulase components of Pseudomonas fluorescens var. cellulosa (1970), J. Biochem., 67, 19-35.
[Harchand 1997] Harchand, R.K.; Singh, S. Characterization of cellulase complex of Streptomyces albaduncus (1997), Basic Microbiol., 37, 93-103.
[Lee 1999] Lee, T.K.; Kim, C.H. Molecular cloning and expression of an endo-beta-1,4-D-glucanase I (avicelase I) gene from Bacillus cellulolyticus K-12 and characterization of the recombinant enzyme (1999), Appl. Biochem. Biotechnol., 80, 121-125.
[Kim 1995] Kim, C.H. Characterization and substrate specificity of an endo-beta-1,4-D-glucanase I (avicelase I) from an extracellular multienzyme complex of Bacillus circulans (1995), Appl. Environ. Microbiol., 61, 959-965.
[Ohmiya 1995] Ohmiya, Y.; Takeda, T.; Nakamura, S.; Sakai, F.; Hayashi, T. Purification and properties of a wall-bound endo-1,4-beta-glucanase from suspension-cultured poplar cells (1995), Plant Cell Physiol., 36, 607-614.
[Sanwal 1999] Sanwal, S.G.G. Purification and characterization of a cellulase from Catharanthus roseus stems (1999), Phytochemistry, 52, 7-13.
[Akiba 1995] Akiba, S.; Kimura, Y.; Yamamoto, K.; Kumagai, H. Purification and characterization of a protease-resistant cellulase from Aspergillus niger (1995), J. Ferment. Bioeng., 79, 125-130.
[Watanabe 1997] Watanabe, H.; Nakamura, M.; Tokuda, G.; Yamaoka, I.; Scrivener, A.M.; Noda, H. Site of secretion and properties of endogenous endo-beta-1,4-glucanase components from Reticulitermes speratus (Kolbe), a Japanese subterranean termite (1997), Insect Biochem. Mol. Biol., 27, 305-313.
[Romaniec 1992] Romaniec, M.P.M.; Fauth, U.; Kobayashi, T.; Huskisson, N.S.; Barker, P.J.; Demain, A.L. Purification and characterization of a new endoglucanase from Clostridium thermocellum (1992), Biochem. J., 283, 69-73.
[Park 2001] Park, C.s.; Kawaguchi, T.; Sumitani, J.i.; Arai, M. Purification and characterization of cellulases (CBH I and EGL 1) produced by thermophilic microorganism Streptomyces sp. M23 (2001), Appl. Biol. Sci., 7, 27-35.
[Kim 2000] Kim, J.O.; Park, S.R.; Lim, W.J.; Ryu, S.K.; Kim, M.K.; An, C.L.; Cho, S.J.; Park, Y.W.; Kim, J.H.; Yun, H.D. Cloning and characterization of thermostable endoglucanase (Cel8Y) from the hyperthermophilic Aquifex aeolicus VF5 (2000), Biochem. Biophys. Res. Commun., 279, 420-426.
[Hakamada 2002] Hakamada, Y.; Endo, K.; Takizawa, S.; Kobayashi, T.; Shirai, T.; Yamane, T.; Ito, S. Enzymatic properties, crystallization, and deduced amino acid sequence of an alkaline endoglucanase from Bacillus circulans (2002), Biochim. Biophys. Acta, 1570, 174-180.
[Ohara 2000] Ohara, H.; Noguchi, J.; Karita, S.; Kimura, T.; Sakka, K.; Ohmiya, K. Sequence of egV and properties of EgV, a Ruminococcus albus endoglucanase containing a dockerin domain (2000), Biosci. Biotechnol. Biochem., 64, 80-88.
[Ye 2001] Ye, X.Y.; Ng, T.B.; Cheng, K.J. Purification and characterization of a cellulase from the ruminal fungus Orpinomyces joyonii cloned in Escherichia coli (2001), Int. J. Biochem. Cell Biol., 33, 87-94.
[Mawadza 2000] Mawadza, C.; Hatti-Kaul, R.; Zvauya, R.; Mattiasson, B. Purification and characterization of cellulases produced by two Bacillus strains (2000), J. Biotechnol., 83, 177-187.
[Li 2005] Li, Y.H.; Guo, R.; Yin, Q.Y.; Ding, M.; Zhang, S.L.; Xu, G.J.; Zhao, F.K. Purification and characterization of two endo-beta-1,4-glucanases from mollusca, Ampullaria crossean (2005), Acta Biochim. Biophys. Sin., 37, 702-708.
[Sul 2004] Sul, O.J.; Kim, J.H.; Park, S.J.; Son, Y.J.; Park, B.R.; Chung, D.K.; Jeong, C.S.; Han, I.S. Characterization and molecular cloning of a novel endoglucanase from Trichoderma sp. C-4 (2004), Appl. Microbiol. Biotechnol., 66, 63-70.
[Lima 2005] Lima, A.O.; Quecine, M.C.; Fungaro, M.H.; Andreote, F.D.; Maccheroni, W.; Araujo, W.L.; Silva-Filho, M.C.; Pizzirani-Kleiner, A.A.; Azevedo, J.L. Molecular characterization of a beta-1,4-endoglucanase from an endophytic Bacillus pumilus strain (2005), Appl. Microbiol. Biotechnol., 68, 57-65.
[Garsoux 2004] Garsoux, G.; Lamotte, J.; Gerday, C.; Feller, G. Kinetic and structural optimization to catalysis at low temperatures in a psychrophilic cellulase from the Antarctic bacterium Pseudoalteromonas haloplanktis (2004), Biochem. J., 384, 247-253.
[Zhou 2004] Zhou, W.; Irwin, D.C.; Escovar-Kousen, J.; Wilson, D.B. Kinetic studies of Thermobifida fusca Cel9A active site mutant enzymes (2004), Biochemistry, 43, 9655-9663.
[Kim 2005] Kim, J.Y.; Hur, S.H.; Hong, J.H. Purification and characterization of an alkaline cellulase from a newly isolated alkalophilic Bacillus sp. HSH-810 (2005), Biotechnol. Lett., 27, 313-316.
[Xu 2004] Xu, P.; Distel, D.L. Purification and characterization of an endo-1,4-beta-D-glucanase from the cellulolytic system of the wood-boring marine mollusk Lyrodus pedicellatus (Bivalvia: Teredinidae) (2004), Mar. Biol., 144, 947-953.
[Saha 2004] Saha, B.C. Production, purification and properties of endoglucanase from a newly isolated strain of Mucor circinelloides (2004), Proc. Biochem., 39, 1871-1876.
[Sandgren 2005] Sandgren, M.; Stahlberg, J.; Mitchinson, C. Structural and biochemical studies of GH family 12 cellulases: improved thermal stability, and ligand complexes (2005), Prog. Biophys. Mol. Biol., 89, 246-291.
[Louime 2007] Louime, C.; Abazinge, M.; Johnson, E.; Latinwo, L.; Ikediobi, C.; Clark, A.M. Molecular cloning and biochemical characterization of a family-9 endoglucanase with an unusual structure from the gliding bacteria Cytophaga hutchinsonii (2007), Appl. Biochem. Biotechnol., 141, 127-138.
[Arai 2006] Arai, T.; Kosugi, A.; Chan, H.; Koukiekolo, R.; Yukawa, H.; Inui, M.; Doi, R.H. Properties of cellulosomal family 9 cellulases from Clostridium cellulovorans (2006), Appl. Microbiol. Biotechnol., 71, 654-660.
[Feng 2007] Feng, Y.; Duan, C.J.; Pang, H.; Mo, X.C.; Wu, C.F.; Yu, Y.; Hu, Y.L.; Wei, J.; Tang, J.L.; Feng, J.X. Cloning and identification of novel cellulase genes from uncultured microorganisms in rabbit cecum and characterization of the expressed cellulases (2007), Appl. Microbiol. Biotechnol., 75, 319-328.
[Liu 2006a] Liu, J.; Xia, W. Purification and characterization of a bifunctional enzyme with chitosanase and cellulase activity from commercial cellulase (2006), Biochem. Eng. J., 30, 82-87.
[Lee 2008] Lee, Y.J.; Kim, B.K.; Lee, B.H.; Jo, K.I.; Lee, N.K.; Chung, C.H.; Lee, Y.C.; Lee, J.W. Purification and characterization of cellulase produced by Bacillus amyoliquefaciens DL-3 utilizing rice hull (2008), Biores. Technol., 99, 378-386.
[Ogura 2006] Ogura, J.; Toyoda, A.; Kurosawa, T.; Chong, A.L.; Chohnan, S.; Masaki, T. Purification, characterization, and gene analysis of cellulase (Cel8A) from Lysobacter sp. IB-9374 (2006), Biosci. Biotechnol. Biochem., 70, 2420-2428.
[Kang 2007a] Kang, H.J.; Uegaki, K.; Fukada, H.; Ishikawa, K. Improvement of the enzymatic activity of the hyperthermophilic cellulase from Pyrococcus horikoshii (2007), Extremophiles, 11, 251-256.
[Voget 2006] Voget, S.; Steele, H.L.; Streit, W.R. Characterization of a metagenome-derived halotolerant cellulase (2006), J. Biotechnol., 126, 26-36.
[Kim 2008a] Kim, H.W.; Mino, K.; Ishikawa, K. Crystallization and preliminary X-ray analysis of endoglucanase from Pyrococcus horikoshii (2008), Acta Crystallogr. Sect. F, 64, 1169-1171.
[Zheng 2009] Zheng, B.; Yang, W.; Wang, Y.; Feng, Y.; Lou, Z. Crystallization and preliminary crystallographic analysis of thermophilic cellulase from Fervidobacterium nodosum Rt17-B1 (2009), Acta Crystallogr. Sect. F, 65, 219-222.
[Javed 2008] Javed, M.R.; Rashid, M.H.; Nadeem, H.; Riaz, M.; Perveen, R. Catalytic and Thermodynamic Characterization of Endoglucanase (CMCase) from Aspergillus oryzae cmc-1 (2008), Appl. Biochem. Biotechnol., 157, 483-497.
[Hilterhaus 2008] Hilterhaus, L.; Minow, B.; Mueller, J.; Berheide, M.; Quitmann, H.; Katzer, M.; Thum, O.; Antranikian, G.; Zeng, A.P.; Liese, A. Practical application of different enzymes immobilized on sepabeads (2008), Bioprocess Biosyst. Eng., 31, 163-171.
[Maurelli 2008] Maurelli, L.; Giovane, A.; Esposito, A.; Moracci, M.; Fiume, I.; Rossi, M.; Morana, A. Evidence that the xylanase activity from Sulfolobus solfataricus Oalpha is encoded by the endoglucanase precursor gene (sso1354) and characterization of the associated cellulase activity (2008), Extremophiles, 12, 689-700.
[Thongekkaew 2008] Thongekkaew, J.; Ikeda, H.; Masaki, K.; Iefuji, H. An acidic and thermostable carboxymethyl cellulase from the yeast Cryptococcus sp. S-2: purification, characterization and improvement of its recombinant enzyme production by high cell-density fermentation of Pichia pastoris (2008), Protein Expr. Purif., 60, 140-146.
[Saleem 2008] Saleem, M.; Akhtar, M.S.; Yasmin, R.; Zahid, M.; Malik, N.N.; Afzal, M.; Rajoka, M.I. Production, purification and characterization of beta-1,4-endoglucanase from a novel bacterial strain CTP-09 of a Bacillus sp (2008), Protein Pept. Lett., 15, 402-410.
[Shanmughapriya 2009] Shanmughapriya, S.; Kiran, G.S.; Selvin, J.; Thomas, T.A.; Rani, C. Optimization, purification, and characterization of extracellular mesophilic alkaline cellulase from sponge-associated Marinobacter sp. MSI032 (2009), Appl. Biochem. Biotechnol., 162, 625-640.
[Wang 2009b] Wang, C.; Hsieh, Y.; Ng, C.; Chan, H.; Lin, H.; Tzeng, W.; Shyu, Y. Purification and characterization of a novel halostable cellulase from Salinivibrio sp. strain NTU-05 (2009), Enzyme Microb. Technol., 44, 373-379.
[Rastogi 2010] Rastogi, G.; Bhalla, A.; Adhikari, A.; Bischoff, K.M.; Hughes, S.R.; Christopher, L.P.; Sani, R.K. Characterization of thermostable cellulases produced by Bacillus and Geobacillus strains (2010), Biores. Technol., 101, 8798-8806.
[Yang 2012] Yang, T.C.; Legault, S.; Kayiranga, E.A.; Kumaran, J.; Ishikawa, K.; Sung, W.L. The N-terminal beta-sheet of the hyperthermophilic endoglucanase from Pyrococcus horikoshii is critical for thermostability (2012), Appl. Environ. Microbiol., 78, 3059-3067.
[Bauer 1999] Bauer, M.W.; Driskill, L.E.; Callen, W.; Snead, M.A.; Mathur, E.J.; Kelly, R.M. An endoglucanase, EglA, from the hyperthermophilic archaeon Pyrococcus furiosus hydrolyzes beta-1,4 bonds in mixed-linkage (1-->3),(1-->4)-beta-D-glucans and cellulose (1999), J. Bacteriol., 181, 284-290.
[Klose 2012] Klose, H.; Röder, J.; Girfoglio, M.; Fischer, R.; Commandeur, U. Hyperthermophilic endoglucanase for in planta lignocellulose conversion (2012), Biotechnol. Biofuels, 5, 63.
[Kim 2013] Kim, H.W.; Ishikawa, K. The role of disulfide bond in hyperthermophilic endocellulase (2013), Extremophiles, 17, 593-599.
[Li 2013a] Li, X.; Yu, H.Y. Characterization of a halostable endoglucanase with organic solvent-tolerant property from Haloarcula sp. G10 (2013), Int. J. Biol. Macromol., 62, 101-106.
[Kupski 2014] Kupski, L.; Pagnussatt, F.A.; Buffon, J.G.; Furlong, E.B. Endoglucanase and total cellulase from newly isolated Rhizopus oryzae and Trichoderma reesei: production, characterization, and thermal stability (2014), Appl. Biochem. Biotechnol., 172, 458-468.
[Balsan 2012] Balsan, G.; Astolfi, V.; Benazzi, T.; Meireles, M.A.; Maugeri, F.; Di Luccio, M.; Dal Pra, V.; Mossi, A.J.; Treichel, H.; Mazutti, M.A. Characterization of a commercial cellulase for hydrolysis of agroindustrial substrates (2012), Bioprocess Biosyst. Eng., 35, 1229-1237.
[Tsuji 2012] Tsuji, A.; Sato, S.; Kondo, A.; Tominaga, K.; Yuasa, K. Purification and characterization of cellulase from North Pacific krill (Euphausia pacifica). Analysis of cleavage specificity of the enzyme (2012), Comp. Biochem. Physiol. B, 163, 324-333.
[Deka 2013] Deka, D.; Jawed, M.; Goyal, A. Purification and characterization of an alkaline cellulase produced by Bacillus subtilis (AS3) (2013), Prep. Biochem. Biotechnol., 43, 256-270.
[Olajuyigbe 2016] Olajuyigbe, F.; Nlekerem, C.; Ogunyewo, O. Production and characterization of highly thermostable beta-glucosidase during the biodegradation of methyl cellulose by Fusarium oxysporum (2016), Biochem. Res. Int., 2016, 3978124.
[Yu 2015] Yu, H.; Li, X. Alkali-stable cellulase from a halophilic isolate, Gracilibacillus sp. SK1 and its application in lignocellulosic saccharification for ethanol production (2015), Biomass Bioenergy, 81, 19-25.
[Chong 2014a] Chong, B.F.; Harrison, M.D.; OHara, I.M. Stability of endoglucanases from mesophilic fungus and thermophilic bacterium in acidified polyols (2014), Enzyme Microb. Technol., 61-62, 55-60.
[Ma 2015] Ma, Z.; Tang, J.; Lan, X.; Wen, H.; Chen, Q.; Li, T.; Xu, J.; Li, C.; Zhou, Z. Isolation of a thermostable alkaline cellulase-producing bacterium strain from a garbage dump (2015), Int. J. Agric. Biol., 17, 625-630.
[Kim 2016b] Kim, S.J.; Joo, J.E.; Jeon, S.D.; Hyeon, J.E.; Kim, S.W.; Um, Y.S.; Han, S.O. Enhanced thermostability of mesophilic endoglucanase Z with a high catalytic activity at active temperatures (2016), Int. J. Biol. Macromol., 86, 269-276.
[Kowsalya 2014] Kowsalya, R.; Gurusamy, R. Optimization, purification and characterization of thermostable cellulase from Bacillus subtilis KG10 isolated from virgin forest of Kovai Kutralam, Coimbatore, India (2014), Int. J. Pharm. Bio. Sci., 5, B432-B448.
[Manavalan 2015] Manavalan, T.; Manavalan, A.; Thangavelu, K.P.; Heese, K. Characterization of a novel endoglucanase from Ganoderma lucidum (2015), J. Basic Microbiol., 55, 761-771.
[Xu 2015b] Xu, X.; Li, J.; Zhang, W.; Huang, H.; Shi, P.; Luo, H.; Liu, B.; Zhang, Y., Zhang, Z., Fan, Y.; Yao, B. A neutral thermostable beta-1,4-glucanase from Humicola insolens Y1 with potential for applications in various industries (2015), PLoS One, 10, e0124925.
[Tong 1980] Tong, C.C.; Cole, A.L.; Shepherd, M.G. Purification and properties of the cellulases from the thermophilic fungus Thermoascus aurantiacus (1980), Biochem. J., 191, 83-94.
[Kawamori 1987] Kawamori, M.; Takayama, K.; Takasawa, S. Production of cellulases by a thermophilic fungus, Thermoascus aurantiacus a-131f (1987), Agric. Biol. Chem., 51, 647-654 .
[Margaritis 1981] Margaritis, A.; Creese, E. Thermal stability characteristics of cellulase enzymes produced by Sporotrichum thermophile (1981), Biotechnol. Lett., 3, 471-476 .
[Moretti 2012] Moretti, M.M.; Bocchini-Martins, D.A.; Silva, R.D.; Rodrigues, A.; Sette, L.D.; Gomes, E. Selection of thermophilic and thermotolerant fungi for the production of cellulases and xylanases under solid-state fermentation (2012), Braz. J. Microbiol., 43, 1062-1071 .
[Miettinen-Oinonen 2004b] Miettinen-Oinonen, A.; Londesborough, J.; Joutsjoki, V.; Lantto, R.; Vehmaanpera, J. Three cellulases from Melanocarpus albomyces for textile treatment at neutral pH (2004), Enzyme Microb. Technol., 34, 332-341 .
[Chong 2014b] Chong, B.; Harrison, M.; OHara, I. Stability of endoglucanases from mesophilic fungus and thermophilic bacterium in acidified polyols (2014), Enzyme Microb. Technol., 61-62, 55-60 .
[de Cassia Pereira 2015] de Cassia Pereira, J.; Paganini Marques, N.; Rodrigues, A.; Brito de Oliveira, T.; Boscolo, M.; da Silva, R.; Gomes, E.; Bocchini Martins, D.A. Thermophilic fungi as new sources for production of cellulases and xylanases with potential use in sugarcane bagasse saccharification (2015), J. Appl. Microbiol., 118, 928-939 .
[Lin 2016] Lin, L.; Fu, C.; Huang, W. Improving the activity of the endoglucanase, Cel8M from Escherichia coli by error-prone PCR (2016), Enzyme Microb. Technol., 86, 52-58 .
[Fusco 2018] Fusco, F.A.; Ronca, R.; Fiorentino, G.; Pedone, E.; Contursi, P.; Bartolucci, S.; Limauro, D. Biochemical characterization of a thermostable endomannanase/endoglucanase from Dictyoglomus turgidum (2018), Extremophiles, 22, 131-140 .
[Phadtare 2017] Phadtare, P.; Joshi, S.; Satyanarayana, T. Recombinant thermo-alkali-stable endoglucanase of Myceliopthora thermophila BJA (rMt-egl) Biochemical characteristics and applicability in enzymatic saccharification of agro-residues (2017), Int. J. Biol. Macromol., 104, 107-116 .
[Kanchanadumkerng 2017] Kanchanadumkerng, P.; Sakka, M.; Sakka, K.; Wiwat, C. Characterization of endoglucanase from Paenibacillus sp. M33, a novel isolate from a freshwater swamp forest (2017), J. Basic Microbiol., 57, 121-131 .
[Younesi 2016] Younesi, F.; Pazhang, M.; Najavand, S.; Rahimizadeh, P.; Akbarian, M.; Mohammadian, M.; Khajeh, K. Deleting the Ig-like domain of Alicyclobacillus acidocaldarius endoglucanase Cel9A causes a simultaneous increase in the activity and stability (2016), Mol. Biotechnol., 58, 12-21 .
[Su 2017] Su, X.; Geng, X.; Fu, M.; Wu, Y.; Yin, L.; Zhao, F.; Chen, W. High-level expression and purification of a molluskan endoglucanase from Ampullaria crossean in Pichia pastoris (2017), Protein Expr. Purif., 139, 8-13 .
[Ul Haq 2015] Ul Haq, I.; Muneer, B.; Hussain, Z.; Khan, M.; Afzal, S.; Majeed, S.; Akram, F.; Akmal, S. Thermodynamic and saccharification analysis of cloned GH12 endo-1,4-beta-glucanase from Thermotoga petrophila in a mesophilic host (2015), Protein Pept. Lett., 22, 785-794 .
[Urresti 2018] Urresti, S.; Cartmell, A.; Liu, F.; Walton, P.H.; Davies, G.J. Structural studies of the unusual metal-ion site of the GH124 endoglucanase from Ruminiclostridium thermocellum (2018), Acta Crystallogr. Sect. F, 74, 496-505 .
[Zheng 2018] Zheng, F.; Vermaas, J.; Zheng, J.; Wang, Y.; Tu, T.; Wang, X.; Xie, X.; Yao, B.; Beckham, G.; Luo, H. Activity and thermostability of GH5 endoglucanase chimeras from mesophilic and thermophilic parents (2018), Appl. Environ. Microbiol., 85, e02079-18 .
[Suleiman 2019] Suleiman, M.; Schroeder, C.; Klippel, B.; Schaefers, C.; Krueger, A.; Antranikian, G. Extremely thermoactive archaeal endoglucanase from a shallow marine hydrothermal vent from Vulcano Island (2019), Appl. Microbiol. Biotechnol., 103, 1267-1274 .
[de Araujo 2019] de Araujo, E.A.; de Oliveira Neto, M.; Polikarpov, I. Biochemical characterization and low-resolution SAXS structure of two-domain endoglucanase BlCel9 from Bacillus licheniformis (2019), Appl. Microbiol. Biotechnol., 103, 1275-1287 .
[Saxena 2018] Saxena, H.; Hsu, B.; de Asis, M.; Zierke, M.; Sim, L.; Withers, S.G.; Wakarchuk, W. Characterization of a thermostable endoglucanase from Cellulomonas fimi ATCC484 (2018), Biochem. Cell Biol., 96, 68-76 .
[Silva 2018] Silva, T.P.; de Albuquerque, F.S.; Dos Santos, C.W.V.; Franco, M.; Caetano, L.C.; Pereira, H.J.V. Production, purification, characterization and application of a new halotolerant and thermostable endoglucanase of Botrytis ricini URM 5627 (2018), Biores. Technol., 270, 263-269 .
[Khalili Ghadikolaei 2018] Khalili Ghadikolaei, K.; Gharechahi, J.; Haghbeen, K.; Akbari Noghabi, K.; Hosseini Salekdeh, G.; Shahbani Zahiri, H. A cold-adapted endoglucanase from camel rumen with high catalytic activity at moderate and low temperatures an anomaly of truly cold-adapted evolution in a mesophilic environment (2018), Extremophiles, 22, 315-326 .
[Li 2018a] Li, Z.; Pei, X.; Zhang, Z.; Wei, Y.; Song, Y.; Chen, L.; Liu, S.; Zhang, S.H. The unique GH5 cellulase member in the extreme halotolerant fungus Aspergillus glaucus CCHA is an endoglucanase with multiple tolerance to salt, alkali and heat prospects for straw degradation applications (2018), Extremophiles, 22, 675-685 .
[Basit 2018] Basit, A.; Liu, J.; Miao, T.; Zheng, F.; Rahim, K.; Lou, H.; Jiang, W. Characterization of two endo-beta-1, 4-xylanases from Myceliophthora thermophila and their saccharification efficiencies, synergistic with commercial cellulase (2018), Front. Microbiol., 9, 233 .
[Ma 2020] Ma, L.; Aizhan, R.; Wang, X.; Yi, Y.; Shan, Y.; Liu, B.; Zhou, Y.; Lue, X. Cloning and characterization of low-temperature adapted GH5-CBM3 endo-cellulase from Bacillus subtilis 1AJ3 and their application in the saccharification of switchgrass and coffee grounds (2020), AMB Express, 10, 42.
[Zhao 2021] Zhao, X.; Liu, L.; Deng, Z.; Liu, S.; Yun, J.; Xiao, X.; Li, H. Screening, cloning, enzymatic properties of a novel thermostable cellulase enzyme, and its potential application on water hyacinth utilization (2021), Int. Microbiol., 24, 337-349.